Automatic matches of the figure's words to Homo sapiens gene names (unchecked): MST1, LATS1, LATS2, CTNNB1
Automatic matches of the figure's words to Mus musculus gene names (unchecked): Mst1, Lats1, Lats2, Ctnnb1, cby

Caption: Functions of 14-3-3 in tumor-suppressor pathways. (a) The mammalian Hippo pathway transmits signals received at the cell surface, such as cell–cell contact, through the sequential activation of the Mst1/2–WW45 and Lats1/2–Mob kinase complexes. The Lats kinases phosphorylate YAP and TAZ on sites that mediate 14-3-3 binding, thus, inactivating the function of these transcriptional coactivators by means of their cytoplasmic retention. (b) β-catenin functions as a transcriptional coactivator in the Wnt signaling pathway. Cby antagonizes β-catenin signaling by preventing the interaction between β-catenin and the Tcf transcription factor enhancer and by mediating the formation of a stable β-catenin–Cby–14-3-3 tripartite complex that results in the nuclear export of β-catenin.
Paper: The 14-3-3 proteins: integrators of diverse signaling cues that impact cell fate and cancer development. Deborah K. Morrison. Trends Cell Biol. ;19(1):16-23. PMC3073487, F4
Pathway figure: Functions of 14-3-3 in tumor-suppressor pathways
